MNXR196270: S-adenosyl-L-methionine:fluoride adenosyltransferase

Reaction: fluoride + S-adenosyl-L-methionine = 5'-deoxy-5'-fluoroadenosine + L-methionine
Mass and charge balanced.
Compounds:
- fluoride (MNXM1092965; chebi:17051), F, charge -1, SMILES [F-]
- S-adenosyl-L-methionine (MNXM1363767; chebi:59789), C15H23N6O5S, charge 1, SMILES C[S+](CC[C@H]([NH3+])C(=O)[O-])C[C@H]1O[C@@H](N2C=NC3=C2N=CN=C3N)[C@H](O)[C@@H]1O
- 5'-deoxy-5'-fluoroadenosine (MNXM4379; chebi:12060), C10H12FN5O3, charge 0, SMILES NC1=NC=NC2=C1N=CN2[C@@H]1O[C@H](CF)[C@@H](O)[C@H]1O
- L-methionine (MNXM738804; chebi:57844), C5H11NO2S, charge 0, SMILES CSCC[C@H]([NH3+])C(=O)[O-]
EC numbers: 2.5.1.63 (adenosyl-fluoride synthase)

The same reaction in each source database:
- KEGG R09637 (S-adenosyl-L-methionine:fluoride adenosyltransferase): S-Adenosyl-L-methionine + Fluoride <=> 5'-Deoxy-5'-fluoroadenosine + L-Methionine
- MetaCyc 2.5.1.63-RXN: S-adenosyl-L-methionine + fluoride => 5'-deoxy-5'-fluoroadenosine + L-methionine
- Rhea 16661: fluoride + S-adenosyl-L-methionine = 5'-deoxy-5'-fluoroadenosine + L-methionine
- ModelSEED rxn16481 (S-adenosyl-L-methionine:fluoride adenosyltransferase; R09637; adenosyl-fluoride synthase; fluorinase): S-Adenosyl-L-methionine + F- = L-Methionine + 5'-Deoxy-5'-fluoroadenosine
